Dffb (MGI:MGI:1196287)
Organism: Mus musculus
Type: Gene Ontology causal activity model

Annotated activities:
- Dffb has DNA binding [direct assay: PMID 15572351]
- Dffb acts causally upstream of or within apoptotic DNA fragmentation [sequence orthology: PMID 15572351]
- Dffb has nuclease activity [direct assay: PMID 15572351]
- Dffb has protein binding [physical interaction: PMID 15572351]
Other statements:
- Dffb (located in nucleus) [sequence orthology: PMID 15572351]